Pathway figure: Schematics of different photorespiration bypass pathways
Paper: Shortcutting photorespiration: avenues and challenges toward realizing higher‐yielding photorespiratory bypass crops. Katherine Meacham‐Hensold, et al. New Phytol. 2025 Nov 14;249(2). PMC12712438, F2

Caption: Schematics of different photorespiration bypass pathways. Black arrows denote the native photorespiratory pathway, which spans the chloroplast, peroxisome, mitochondrion, cytosol, and vacuole. Within the chloroplast, Full Decarboxylation (FD) 1 and FD2 bypasses are shown in red (Maier et al., 2012; Xu et al., 2023); FD3 bypass in orange (South et al., 2019); FD4 in yellow (Shen et al., 2019); Partial Decarboxylating (PD) 1 bypass in light green (Kebeish et al., 2007); PD2 bypass in dark green (Wang et al., 2020); Non‐Decarboxylating (ND) 2 and ND3 bypasses in dark blue and purple, respectively (G. Chen et al., 2025). Inside the peroxisome, type PD3 is indicated in pink (Carvalho et al., 2011) and ND1 bypass is shown in light blue (Roell et al., 2021). PLGG1, plastidic glycolate glycerate transporter; BASS6, bile acid Sodium Symporter; PGA, phosphoglycerate
